Pathway: NAD(+) biosynthesis
Organism: Xenopus laevis (African clawed frog)

Class: Cofactor biosynthesis

Sub-pathway: quinolinate from L-kynurenine
Step 3 of 3: 3-hydroxyanthranilate 3,4-dioxygenase, gene haao, UniProt Q6P7I0, EC 1.13.11.6
  3-hydroxyanthranilate + O2 = (2Z,4Z)-2-amino-3-carboxymuconate 6-semialdehyde [RHEA:17953]
  Cofactors: Fe(2+)
  Location: Cytoplasm, cytosol
  Function: Catalyzes the oxidative ring opening of 3-hydroxyanthranilate to 2-amino-3-carboxymuconate semialdehyde, which spontaneously cyclizes to quinolinate.
  Evidence for the pathway: by sequence model
